Target: VIT
Organism: Homo sapiens
Identifier: Q6UXI7
Protein name: Vitrin

Regulation collected from pathway and interaction resources:
- AR (Androgen receptor) regulates transcription of VIT [HTRIdb; PMID 20610535]

Intercellular roles and location: ecm, extracellular, secreted